One subsystem of iMM1415, a genome-scale metabolic model of Mus musculus: 22 reactions and 31 genes.

1. 2-Oxoadipate:lipoamde 2-oxidoreductase(decarboxylating and acceptor-succinylating) (mitochondria), EC 1.2.1.52, 2.3.1.61, 1.8.1.4, 1.2.4.2
   2 Oxoadipate C6H6O5 + CoA + NAD+ → CO2 + Glutaryl-CoA mitochondria + NADH  (mitochondria)
   Genes: (Ogdh and (Dld and Pdhx) and Dlst) or (Ogdh and (Dld and Pdhx) and Dlst)

2. AAPSAS, EC 1.4.1.18, 1.2.1.31
   H2O + H+ + 2,3,4,5-Tetrahydropyridine-2-carboxylate → L 2 Aminoadipate 6 semialdehyde C6H11NO3  (cytosol)

3. L-aminoadipate-semialdehyde dehydrogenase (NADH), EC 1.2.1.31
   L 2 Aminoadipate 6 semialdehyde C6H11NO3 + H2O + NAD+ → L 2 Aminoadipate C6H10NO4 + 2 H+ + NADH  (cytosol)

4. L-2-aminoadipate shuttle (cytosol/mitochondria)
   L 2 Aminoadipate C6H10NO4 [cytosol] + 2-Oxoglutarate [mitochondria] ⇌ L 2 Aminoadipate C6H10NO4 [mitochondria] + 2-Oxoglutarate [cytosol]
   Genes: Slc25a21

5. 2 aminoadipate transaminase, EC 2.6.1.39
   L 2 Aminoadipate C6H10NO4 + 2-Oxoglutarate → 2 Oxoadipate C6H6O5 + L-Glutamate  (cytosol)
   Genes: Aadat or Aadat

6. 4-Trimethylammoniobutanoate,2-oxoglutarate:oxygen oxidoreductase (3-hydroxylating), EC 1.14.11.1
   4-Trimethylammoniobutanoate + 2-Oxoglutarate + O2 → CO2 + L-Carnitine + Succinate  (cytosol)
   Genes: Bbox1

7. Procollagen-lysine 1, 2-oxoglutarate 5-dioxygenase, EC 1.14.11.4
   2-Oxoglutarate + O2 + Procollagen L-lysine → CO2 + Procollagen 5-hydroxy-L-lysine + Succinate  (cytosol)
   Genes: Plod2 or Plod1 or Plod3 or Plod2

8. Trimethyllysine dioxygenase, EC 1.14.11.8
   2-Oxoglutarate + O2 + N6,N6,N6-Trimethyl-L-lysine → 3-Hydroxy-N6,N6,N6-trimethyl-L-lysine + CO2 + Succinate  (cytosol)
   Genes: Tmlhe

9. Glycine hydroxymethyltransferase, EC 4.1.2.-
   3-Hydroxy-N6,N6,N6-trimethyl-L-lysine + H+ → 4-Trimethylammoniobutanal + Glycine  (cytosol)
   Genes: Shmt1 or Shmt1

10. 4-trimethylaminobutyraldehyde dehydrogenase, EC 1.2.1.47
   4-Trimethylammoniobutanal + H2O + NAD+ → 4-Trimethylammoniobutanoate + 2 H+ + NADH  (cytosol)
   Genes: Aldh9a1

11. Glycine hydroxymethyltransferase, mitochondrial, EC 4.1.2.-
   3-Hydroxy-N6,N6,N6-trimethyl-L-lysine + H+ → 4-Trimethylammoniobutanal + Glycine  (mitochondria)
   Genes: Shmt2

12. Histone-lysine N-methyltransferase, nuclear
   S-Adenosyl-L-methionine + Peptidyl-L-lysine → Histone N6-methyl-L-lysine + S-Adenosyl-L-homocysteine  (nucleus)
   Genes: Ehmt2 or Dot1l or Suv39h2 or Suv39h1 or Kmt2c or Setd7 or Setdb2 or Setdb1 or Ehmt2 or Ehmt1 or Kmt2c or Kmt5a

13. Histone-lysine N-methyltransferase, nuclear
   Histone N6-methyl-L-lysine + S-Adenosyl-L-methionine → Protein N6,N6-dimethyl-L-lysine + S-Adenosyl-L-homocysteine  (nucleus)
   Genes: Kmt5a or Dot1l or Setdb2 or Suv39h1 or Kmt2c or Setd7 or Ehmt2 or Setdb1 or Ehmt2 or Suv39h2 or Kmt2c or Ehmt1

14. Histone-lysine N-methyltransferase, nuclear, EC 2.1.1.60
   Protein N6,N6-dimethyl-L-lysine + S-Adenosyl-L-methionine → Protein N6,N6,N6-trimethyl-L-lysine + S-Adenosyl-L-homocysteine  (nucleus)
   Genes: Kmt5a or Kmt2c or Setdb2 or Setd7 or Setdb1 or Dot1l or Ehmt2 or Suv39h1 or Ehmt2 or Suv39h2 or Kmt2c or Ehmt1

15. L-lysine oxidase, peroxisomal, EC 1.4.3.14
   H2O + L-Lysine + O2 → 6-Amino-2-oxohexanoate + Hydrogen peroxide + Ammonium  (peroxisome/glyoxysome)

16. PPD2CSPp
   6-Amino-2-oxohexanoate → Delta1-Piperideine-2-carboxylate + H2O  (peroxisome/glyoxysome)

17. Delta1-piperideine-2-carboxylate reductase, perixosomal, EC 1.5.1.1, 1.5.1.21
   Delta1-Piperideine-2-carboxylate + H+ + NADH → L-pipecolic acid; piperidine-2-carboxylic acid + NAD+  (peroxisome/glyoxysome)

18. L-pipecolate oxidase, peroxisomal, EC 1.5.3.7
   L-pipecolic acid; piperidine-2-carboxylic acid + O2 → Hydrogen peroxide + H+ + 2,3,4,5-Tetrahydropyridine-2-carboxylate  (peroxisome/glyoxysome)
   Genes: Pipox

19. Protein lysine peptidase (endoplasmic reticulum)
   Protein N6,N6,N6-trimethyl-L-lysine + H2O → Peptide sans lysine + N6,N6,N6-Trimethyl-L-lysine  (endoplasmic reticulum)
   Genes: Spcs3 and Spcs1 and Sec11c and Spcs2 and Sec11a

20. Saccharopine dehydrogenase (NADP, L-lysine forming), mitochondrial, EC 1.5.1.8
   2-Oxoglutarate + H+ + L-Lysine + NADPH → H2O + NADP+ + L Saccharopine C11H19N2O6  (mitochondria)
   Genes: Aass

21. Saccharopine dehydrogenase (NAD, L-glutamate forming), mitochondrial, EC 1.5.1.9, 1.5.1.10
   H2O + NADP+ + L Saccharopine C11H19N2O6 → L 2 Aminoadipate 6 semialdehyde C6H11NO3 + L-Glutamate + H+ + NADPH  (mitochondria)
   Genes: Aass

22. L-aminoadipate-semialdehyde dehydrogenase (NADH), mitochondrial, EC 1.2.1.31
   L 2 Aminoadipate 6 semialdehyde C6H11NO3 + H2O + NAD+ → L 2 Aminoadipate C6H10NO4 + 2 H+ + NADH  (mitochondria)

Subsystem: Lysine Metabolism